Regulon: HexR regulon
Organism: Shewanella putrefaciens CN-32
Source: RegPrecise 3
Regulator type: Transcription factor
Regulation mode: repressor (activator)
Size: 33 genes in 19 operons
Method: comparative genomics reconstruction; positions are relative to the first gene's start codon
Biological process: Central carbohydrate metabolism
Effector: 2-keto-3-deoxy-6-phosphogluconate
Regulator family: RpiR
Regulator locus tag: Sputcn32_1865
Regulog: HexR - Shewanellaceae

Regulated operons:
- nupC. Site: TTGAAATTAAACTCCAA at -125 (score 4.4). Genes: nupC (Sputcn32_2824): nucleoside transporter, NupC family.
- gnd. Site: TGGTAATTAAGTTACAA at -82 (score 5). Genes: gnd (Sputcn32_1723): 6-phosphogluconate dehydrogenase, decarboxylating (EC 1.1.1.44).
- deoA-deoB-deoD. Site: TTGTAATATTGCTACAG at -86 (score 4.9). Genes: deoA (Sputcn32_2821): Thymidine phosphorylase (EC 2.4.2.4); deoB (Sputcn32_2820): Phosphopentomutase (EC 5.4.2.7); deoD (Sputcn32_2819): Purine nucleoside phosphorylase (EC 2.4.2.1).
- cdd. Site: TTGTAACAAAATTACTA at -57 (score 5.1). Genes: cdd (Sputcn32_1568): cytidine deaminase.
- SO1118. Sites: GTGTAATTTAATTACAT at -176 (score 5.3); TTGTAATAAAACTACAA at -124 (score 5.5). Genes: SO1118 (Sputcn32_0956): hypothetical protein.
- adhE. Site: TTGTAGTTTTATTACAA at -135 (score 5.5). Genes: adhE (Sputcn32_1811): Alcohol dehydrogenase (EC 1.1.1.1).
- gcvT-gcvH-gcvP. Site: ATGTAAAAAAATTACAT at -176 (score 5.1). Genes: gcvT (Sputcn32_3211): Aminomethyltransferase (glycine cleavage system T protein) (EC 2.1.2.10); gcvH (Sputcn32_3210): Glycine cleavage system H protein; gcvP (Sputcn32_3209): Glycine dehydrogenase [decarboxylating] (glycine cleavage system P protein) (EC 1.4.4.2).
- tal-pgi. Site: TTGTAATTTTTTTACAT at -103 (score 5.3). Genes: tal (Sputcn32_1049): transaldolase; pgi (Sputcn32_1048): Glucose-6-phosphate isomerase (EC 5.3.1.9).
- aceB-aceA. Site: ATGTTTTTTAATTACGT at -283 (score 4). Genes: aceB (Sputcn32_1238): Malate synthase (EC 2.3.3.9); aceA (Sputcn32_1239): Isocitrate lyase (EC 4.1.3.1).
- nqrA-nqrB-nqrC-nqrD-nqrE-nqrF. Site: TTGTTATAAAACTACAT at -182 (score 5). Genes: nqrA (Sputcn32_0849): NADH:ubiquinone oxidoreductase, Na translocating, alpha subunit; nqrB (Sputcn32_0850): NADH:ubiquinone oxidoreductase, Na translocating, hydrophobic membrane protein NqrB; nqrC (Sputcn32_0851): NADH:ubiquinone oxidoreductase, Na translocating, gamma subunit; nqrD (Sputcn32_0852): NADH:ubiquinone oxidoreductase, Na translocating, hydrophobic membrane protein NqrD; nqrE (Sputcn32_0853): NADH:ubiquinone oxidoreductase, Na translocating, hydrophobic membrane protein NqrE; nqrF (Sputcn32_0854): NADH:ubiquinone oxidoreductase, Na translocating, beta subunit.
- mcp1. Site: ATGTAACTTTATTACCA at -78 (score 4.8). Genes: mcp1 (Sputcn32_0323): methyl-accepting chemotaxis protein.
- adhB. Site: TGGTAGTTTAGTAACAA at -59 (score 4.4). Genes: adhB (Sputcn32_1244): alcohol dehydrogenase II.
- phk. Site: TTGTAATAAAACTACAA at -73 (score 5.5). Genes: phk (Sputcn32_1051): Xylulose-5-phosphate phosphoketolase (EC 4.1.2.9).
- hexR. Sites: TTGTTGTAATATAACAA at -252 (score 4.8); TTGTAATATAACAACAG at -249 (score 5). Genes: hexR (Sputcn32_1865): Central carbohydrate metabolism transcription regulator HexR, RpiR family.
- gapA2. Site: TGGTAATTTTACTACCA at -49 (score 4.6). Genes: gapA2 (Sputcn32_1889): glyceraldehyde-3-phosphate dehydrogenase, type I.
- zwf-pgl-edd-eda. Site: CTGTTGTTATATTACAA at -78 (score 5). Genes: zwf (Sputcn32_1866): Glucose-6-phosphate 1-dehydrogenase (EC 1.1.1.49); pgl (Sputcn32_1867): 6-phosphogluconolactonase (EC 3.1.1.31), eukaryotic type; edd (Sputcn32_1868): Phosphogluconate dehydratase (EC 4.2.1.12); eda (Sputcn32_1869): 2-dehydro-3-deoxyphosphogluconate aldolase (EC 4.1.2.14).
- ppsA. Site: TAGTAATAAAATTACAA at -112 (score 5.5). Genes: ppsA (Sputcn32_2243): Phosphoenolpyruvate synthase (EC 2.7.9.2).
- pykA. Site: TTGTAACTTTACTACAT at -75 (score 5). Genes: pykA (Sputcn32_1864): Pyruvate kinase (EC 2.7.1.40).
- gapB. Site: TTCTAATAAAATTACAT at -181 (score 5.2). Genes: gapB (Sputcn32_1891): NADPH-dependent glyceraldehyde-3-phosphate dehydrogenase (EC 1.2.1.13).
